Regulon: Lp_2742 regulon
Organism: Pediococcus pentosaceus ATCC 25745
Source: RegPrecise 3
Regulator type: Transcription factor
Size: 6 genes in 2 operons
Method: comparative genomics reconstruction; positions are relative to the first gene's start codon
Biological process: Multidrug efflux; Multidrug resistance
Regulator family: GntR/Others
Regulator locus tag: PEPE_1308
Regulog: Lp_2742 - Lactobacillaceae

Regulated operons:
Operon lp_2739-lp_2740
  Site: TTAGTTACACAAGTAATTAA at -42 (score 6.7)
  lp_2739 (PEPE_1743): Predicted antimicrobial peptide ABC transporter, ATP-binding protein
  lp_2740 (PEPE_1744): Predicted antimicrobial peptide ABC transporter, permease protein
Operon lp_2742-lp_2743-lp_2744-lp_2744
  Site: TTAGTTACATGACTAATTAA at -61 (score 6.3)
  lp_2742 (PEPE_1308): Transcriptional regulator, GntR family
  lp_2743 (PEPE_1307): ABC-type multidrug transport system, ATPase component
  lp_2744 (PEPE_1306): ABC-type multidrug transport system, permease component
  lp_2744 (PEPE_1305): ABC-type multidrug transport system, permease component
